Published model iRS1597: Fluorobenzoate degradation
Organism: Arabidopsis thaliana
6 reactions and 4 genes.
The model file names no subsystems; reactions are grouped by the subsystem or pathway that their identifiers have in BiGG, VMH, KEGG or MetaCyc, so a group may be only a fragment of its pathway.

1. O-Acetylhomoserine succinate-lyase (adding cysteine)
   Selenocysteine + O-Acetylhomoserine => Acetate + H+ + Selenocystathionine  (cytoplasm)
   Genes: MTO1 [AT3G01120]

2. R08105_c
   NAD+ + 4-Fluorocyclohexadiene-cis,cis-1,2-diol => NADH + H+ + 4-Fluorocatechol  (cytoplasm)
   Genes: AT1G75280 or PRR2 [AT4G13660]

3. 5-fluoromuconolactone lactonohydrolase
   H2O + 5-Fluoromuconolactone => H+ + 2-Maleylacetate + Hydrofluoric acid  (cytoplasm)
   Genes: AT2G32520

4. 4-fluoromuconolactone lactonohydrolase
   H2O + 4-Fluoromuconolactone => 2 H+ + 2-Maleylacetate + Hydrofluoric acid  (cytoplasm)
   Genes: AT2G32520

5. R08123_c
   6-Fluorocyclohexadiene-cis,cis-1,2-diol-1-carboxylate <=> H+ + 3-Fluorocatechol  (cytoplasm)
   Genes: AT1G75280

6. R08122_c
   6 H+ + 6 2-Fluorocyclohexadiene-cis,cis-1,2-diol-1-carboxylate <=> 7 Catechol  (cytoplasm)
   Genes: AT1G75280